A KEGG ortholog group

[Pathways]
  RNA polymerase (map03020)
  Cytosolic DNA-sensing pathway (map04623)

[Diseases]
  Charcot-Marie-Tooth disease (H00264)
  Hypomyelinating leukodystrophy (H00679)

[Functional classification]
  KEGG Orthology (KO) > Brite Hierarchies > Protein families: genetic information processing > Transcription machinery
  Enzymes > 2. Transferases > 2.7  Transferring phosphorus-containing groups > 2.7.7  Nucleotidyltransferases > 2.7.7.6  DNA-directed RNA polymerase
  Transcription machinery > Eukaryotic type > RNA polymerase III system > RNA polymerase III > Core subunits
  RNA polymerases [br01611.html] > RNA polymerases in prokaryotes and eukaryotes

Name of this ortholog: DNA-directed RNA polymerase III subunit RPC2
KEGG ortholog K03021
Symbol: RPC2, POLR3B
EC: 2.7.7.6

[Genes in model organisms]
  Homo sapiens (human): POLR3B
  Mus musculus (house mouse): Polr3b
  Drosophila melanogaster (fruit fly): Polr3B
  Caenorhabditis elegans (nematode): rpc-2
  Saccharomyces cerevisiae (budding yeast): RET1
  Arabidopsis thaliana (thale cress): NRPC2
  Rattus norvegicus (rat): Polr3b
  Danio rerio (zebrafish): polr3b
  Schizosaccharomyces pombe (fission yeast): rpc2
  Oryza sativa japonica (Japanese rice): 4333066

[Cross-references]
  COG: COG0085
  GO: 0003899

[References]
  Chiu YH et al. RNA polymerase III detects cytosolic DNA and induces type I interferons through the RIG-I pathway. Cell 138:576-91 (2009) doi:10.1016/j.cell.2009.06.015
